# MSMEG_3606 regulon

Organism: Mycobacterium sp. JLS
Source: RegPrecise 3
Regulator type: Transcription factor
Size: 12 genes in 2 operons
Method: comparative genomics reconstruction; positions are relative to the first gene's start codon

Regulated operons:
Operon Mjls_2816-Mjls_2815-Mjls_2814-MSMEG_3605-MSMEG_3604-MSMEG_3603-MSMEG_3602-MSMEG_3601-MSMEG_3599-MSMEG_3598
  Sites: CGTGCACATATGTGCACC at -127 (score 6.1); CGTTGACATATGAGCATA at -107 (score 4.7)
  Mjls_2816: sugar isomerase (SIS)
  Mjls_2815: Carbohydrate kinase, FGGY family cluster with sorbitoldehydrogenase
  Mjls_2814: ribulose-phosphate 3-epimerase
  MSMEG_3605 (Mjls_2813): weak D-sorbitol / D-xylitol dehydrogenase
  MSMEG_3604 (Mjls_2812): weak D-sorbitol dehydrogenase
  MSMEG_3603 (Mjls_2811): oxidoreductase, zinc-binding dehydrogenase family protein
  MSMEG_3602 (Mjls_2810): D-threitol ABC transporter, ATP-binding protein
  MSMEG_3601 (Mjls_2809): D-threitol ABC transporter, permease protein
  MSMEG_3599 (Mjls_2808): D-threitol ABC transporter, substrate-binding component (D-threitol, xylitol)
  MSMEG_3598 (Mjls_2807): Sugar polyol ABC transporter, substrate-binding component (Xylitol, sorbitol)
Operon MSMEG_3606-MSMEG_3912
  Sites: TATGCTCATATGTCAACG at -68 (score 4.7); GGTGCACATATGTGCACG at -48 (score 6.1)
  MSMEG_3606 (Mjls_2817): Transcriptional regulator for D-threitol utilization, DeoR family
  MSMEG_3912 (Mjls_2818): D-threitol dehydrogenase

Biological process: D-threitol utilization
Regulator family: DeoR
Regulator locus tag: Mjls_2817
Regulog: MSMEG_3606 - Mycobacteriaceae
